Reaction: QP-3-nitrotyrosine-D (MNXM162991) + 2-Aminobenzoyl-FQ (MNXM165721) = 2-Aminobenzoyl-FQQP-3-nitrotyrosine-D (MNXM165722) + H2O (WATER)
Not balanced or not checked.
Compounds:
- QP-3-nitrotyrosine-D (MNXM162991; sabiorkM:27032)
- 2-Aminobenzoyl-FQ (MNXM165721; sabiorkM:27033)
- 2-Aminobenzoyl-FQQP-3-nitrotyrosine-D (MNXM165722; sabiorkM:27034)
- H2O (WATER; mnx:WATER), H2O, charge 0, SMILES [H]O[H]

The same reaction in each source database:
- SABIO-RK: H2O + 2-Aminobenzoyl-FQQP-3-nitrotyrosine-D = QP-3-nitrotyrosine-D + 2-Aminobenzoyl-FQ

Names: papain
EC numbers: 3.4.22; 3.4.22.2 (papain)
Source identifiers: SABIO-RK 11827
MetaNetX MNXR130828
